Relations of Homo sapiens MIR612 in Comparative Toxicogenomics Database, through Pathway Commons

MIR612 is affected by 17beta-estradiol [PMID 24877718]; PhIP [PMID 24877718]; Radon [PMID 23294299]; benzo[a]pyrene [PMID 27901495]; bisphenol A [PMID 30903817].